Reactions and enzymes of one metabolic pathway
1. L-aspartate + 2-oxoglutarate = oxaloacetate + L-glutamate
   enzyme: aspartate transaminase (EC 2.6.1.1) [Homo sapiens GOT1L1, GOT1, GOT2; Mus musculus Got1l1, Got1, Got2; Saccharomyces cerevisiae S288C AAT2, AAT1; Escherichia coli K-12 aspC; Arabidopsis thaliana ASP1, ASP2, ASP3, ASP4, ASP5, PAT; Bacillus subtilis subsp. subtilis str. 168 aspB, yhdR]; 4-aminobutyrate-2-oxoglutarate transaminase (EC 2.6.1.19) [Homo sapiens ABAT; Mus musculus Abat; Saccharomyces cerevisiae S288C UGA1; Escherichia coli K-12 gabT, puuE; Bacillus subtilis subsp. subtilis str. 168 gabT]; alanine transaminase (EC 2.6.1.2) [Homo sapiens GPT, GPT2; Mus musculus Gpt, Gpt2; Saccharomyces cerevisiae S288C ALT1; Escherichia coli K-12 alaA, alaC; Arabidopsis thaliana ALAAT1, ALAAT2, GGAT1, GGAT2]; 2-aminoadipate transaminase (EC 2.6.1.39) [Homo sapiens AADAT; Mus musculus Aadat; Saccharomyces cerevisiae S288C ARO8]; branched-chain-amino-acid transaminase (EC 2.6.1.42) [Homo sapiens BCAT1, BCAT2; Mus musculus Bcat1, Bcat2; Saccharomyces cerevisiae S288C BAT1, BAT2; Escherichia coli K-12 ilvE; Arabidopsis thaliana BCAT1, BCAT2, BCAT3, BCAT5, BCAT6; Bacillus subtilis subsp. subtilis str. 168 ilvE, ilvK]; tyrosine transaminase (EC 2.6.1.5) [Homo sapiens TAT; Mus musculus Tat; Arabidopsis thaliana ISS1, TAT]; aromatic-amino-acid transaminase (EC 2.6.1.57) [Saccharomyces cerevisiae S288C ARO8, ARO9; Escherichia coli K-12 tyrB]; cysteine-conjugate transaminase (EC 2.6.1.75); aspartate-prephenate aminotransferase (EC 2.6.1.78) [Arabidopsis thaliana PAT]; glutamate-prephenate aminotransferase (EC 2.6.1.79) [Arabidopsis thaliana PAT]
   note: natural substrates
   ids: KEGG R00355; MetaCyc ASPAMINOTRANS-RXN,RXN-13697; SABIO-RK 825; BRENDA BR47671,BS377429
Gene names in square brackets are Swiss-Prot proteins with that EC number.

Pathway: L-aspartate degradation I (MetaCyc pathway; reactions matched in BKMS-react)